BgrT2 regulon
Bifidobacterium breve DSM 20213, RegPrecise 3

Biological process: Beta-glucosides utilization
Regulator family: TetR
Regulator locus tag: BIFBRE_00461
Regulog: BgrT2 - Bifidobacteriaceae
Regulator type: Transcription factor
Size: 1 genes in 1 operons
Method: comparative genomics reconstruction; positions are relative to the first gene's start codon

Regulated operons:
Operon bglX2
  Site: AACTACCAATTGGTAATT at -56 (score 7)
  bglX2 (BIFBRE_00462): Beta-glucosidase (EC 3.2.1.21)
